A compound

## Properties
Sequence: (A chain) Gly Leu Glu Cys Asp Gly Arg Thr Asn Leu Cys Cys Arg Gln Gln Phe Phe Ile Asp Phe Arg Leu Ile Gly Trp Asn Asp Trp Ile Ile Ala Pro Thr Gly Tyr Tyr Gly Asn Tyr Cys Glu Gly Ser Cys Pro Ala Tyr Leu Ala Gly Val Pro Gly Ser Ala Ser Ser Phe His Thr Ala Val Val Asn Gln Tyr Arg Met Arg Gly Leu Asn Pro Gly Thr Val Asn Ser Cys Cys Ile Pro Thr Lys Leu Ser Thr Met Ser Met Leu Tyr Phe Asp Asp Glu Tyr Asn Ile Val Lys Arg Asp Val Pro Asn Met Ile Val Glu Glu Cys Gly Cys Ala (B chain) Gly Leu Glu Cys Asp Gly Arg Thr Asn Leu Cys Cys Arg Gln Gln Phe Phe Ile Asp Phe Arg Leu Ile Gly Trp Asn Asp Trp Ile Ile Ala Pro Thr Gly Tyr Tyr Gly Asn Tyr Cys Glu Gly Ser Cys Pro Ala Tyr Leu Ala Gly Val Pro Gly Ser Ala Ser Ser Phe His Thr Ala Val Val Asn Gln Tyr Arg Met Arg Gly Leu Asn Pro Gly Thr Val Asn Ser Cys Cys Ile Pro Thr Lys Leu Ser Thr Met Ser Met Leu Tyr Phe Asp Asp Glu Tyr Asn Ile Val Lys Arg Asp Val Pro Asn Met Ile Val Glu Glu Cys Gly Cys Ala
Type: Peptide
Organism: Homo sapiens

## Classification
Bioactive peptides > Gonadal peptides > Placental peptide

The compound described above: Activin B
KEGG compound C18209

## Comment
dimer of Inhibin, beta B
Activin A
Activin AB

## Cross-references
PubChem: 103061391
ChEBI: 81587
